Fe-S cluster synthesis pathway and our working model for the life span extension and apoptotic events caused by depletion of abtm-1 in C
Disruption of the ATP-binding Cassette B7 (ABTM-1/ABCB7) Induces Oxidative Stress and Premature Cell Death in Caenorhabditis elegans. Pilar González-Cabo, et al. J Biol Chem. 2011 Jun 17;286(24):21304-21314. PMC3122190, F6

Fe-S cluster synthesis pathway and our working model for the life span extension and apoptotic events caused by depletion of abtm-1 in C. elegans. The diagram shows the ABC transporter ABTM-1/Atm1p and some of the enzymes (ferredoxin reductase, Y62E10A.6/Arh1p; ferredoxin, Y73F8A.27/Yahp) and scaffolding proteins (LPD-8/Nfu1p, B0205.6/Nfs1p, Y39B6A.3/Isa1p, and Y45F10D.4/Isu1p) involved in the synthesis of Fe-S clusters. These molecules are represented by the name of the protein in C. elegans (boldface), and the corresponding S. cerevisiae homologue. Defects in Fe-S cluster synthesis caused by abtm-1(RNAi), as indicated by the box surrounded by a dotted line, cause accumulation of iron, which in turn induces free radicals. The oxidative stress promoted by the free radicals is responsible for mitochondrial damage, which may lead to premature apoptosis and activation of DAF-16. Both the mitochondrial damage and DAF-16 activation may induce life span extension in individuals that survive embryogenesis. The life span extension induced by DAF-16 may be due to the expression of genes such as sod-3.

Possible Caenorhabditis elegans genes, matched automatically to the figure's text: abtm-1, Y39B6A.3, fdx-2, sod-3, daf-16, Y62E10A.6
